# Glycophorin-B (gene GYPB, UniProt P06028, HMDBP01980, locus 4q28-q31); also called CD235b antigen, PAS-3, SS-active sialoglycoprotein, Sialoglycoprotein delta

Organism: Homo sapiens
Type: enzyme
Location: Cell membrane; Single-pass type I membrane protein
Specific function: This protein is a minor sialoglycoprotein in erythrocyte membranes
Domains: Glycophorin_A (PF01102)

## Associated metabolites
D-myo-Inositol 1,4-bisphosphate; D-Mannose; Epimelibiose; Galactosylglycerol; Glycerol; Melibiitol; Sorbitol

## Gene Ontology
Component: integral to membrane; intrinsic to membrane; membrane part; cell part

## References
PMID 15489334, PMID 2734312, PMID 3196288, PMID 3477806, PMID 11239234, PMID 2016325, PMID 3595615, PMID 3571235, PMID 1611092, PMID 7681597